Caption: Proposed model of ClaPMR2 mediated resistance signaling in watermelon in response to P. xanthii. During the infection process, the plant pathogenic fungi, P. xanthii develop highly specialized structures known as haustoria to secrete specific effector molecules. These effectors are recognized by the sophisticated plant specific intracellular immune receptors (NBS-LRRs, ClaPMR2) to activate the ETI mediated plant defense response by activating shikimate pathway to produce elevated levels of melatonin (MEL) and salicylic acid (SA) in chloroplast. The increased SA levels further potentiate downstream signaling by triggering nuclear gene expressions of various pathogenesis-related (PR1, PR5) and other defense related genes providing resistance to pathogen. During host–pathogen interaction the pathogenic fungi can alters expression of diverse defense related genes from initial germination of conidia to hyphal development and proliferation during the 8-day time period activating diverse intra- and extra-cellular resistance proteins downstream to ClaPMR2 MEL (M): melatonin; ETI: effector triggered immunity; TFs: transcription factors; MAPKKK: map kinase kinase kinase; MAPKK: map kinase kinase; MAPKKK: map kinase; NBS-LRR: nucleotide-binding site leucine-rich repeat.
Paper: Elucidation of resistance signaling and identification of powdery mildew resistant mapping loci (ClaPMR2) during watermelon-Podosphaera xanthii interaction using RNA-Seq and whole-genome resequencing approach. Mihir Kumar Mandal, et al. Sci Rep. 2020;10:14038. PMC7441409, F13
Pathway figure: Proposed model of ClaPMR2 mediated resistance signaling in watermelon in response to P
